Caption: Several metabolites identified in murine biofluids show consistent perturbation after exposure to different doses and dose-rates of ionizing radiation. Many of these metabolites are involved in energy metabolism (fatty acid β oxidation and tricarboxylic acid cycle [pathways truncated]).a (Mak et al., 2014, Metabolomics) b (Pannkuk et al., 2020, Metabolites) c (Goudarzi et al., 2014, Radiat Res) d (Goudarzi et al., 2015, Radiat Res) e (Goudarzi et al., 2014, Radiat Environ Biophys) f (Lanz et al., 2009, Radiat Res) g (Laiakis et al., 2016, Mutat Res) h (Zhao et al., 2017, Mol Biosyst) i (Tyagi et al., 2020, Sci Rep) TML - N6,N6,N6-Trimethyllysine*These may show different trends in humans or nonhuman primate models
Paper: Biofluid metabolomics of mice exposed to external low-dose rate radiation in a novel irradiation system, the VAriable Dose-rate External 137Cs irradiatoR (VADER). Evan L. Pannkuk, et al. J Proteome Res. ;20(11):5145-5155. PMC9109602, F5
Pathway figure: Pathway Analysis:
